UBN2 (Homo sapiens): relations recorded in Comparative Toxicogenomics Database
Pathway Commons computed the links between genes from records about chemicals. Many just mean that two genes share a chemical or a treatment in the cited papers.

UBN2 has its expression controlled by NOG [PMID 27188386]; PPARA [PMID 19710929].
UBN2 has its state changed by AQP7 [PMID 11972053, 32406909]; AQP9 [PMID 11972053, 19341753, 32406909]; AS3MT [PMID 28537708, 32406909]; CTSL [PMID 23968587, 32406909]; GSTO1 [PMID 16930657, 32406909]; PNP [PMID 12928150, 19248796, 32406909]; SLCO1B1 [PMID 16479312, 32406909].
UBN2 is affected by 2,3,7,8-tetrachlorodibenzodioxine [PMID 22574217]; Copper [PMID 20971185]; Delta(9)-tetrahydrocannabinol [PMID 16597638]; FR900359 [PMID 37730182]; arsenite(3-) [PMID 32406909]; butanal [PMID 26079696]; diethylstilbestrol [PMID 36621641]; dorsomorphin [PMID 27188386]; geldanamycin [PMID 26705709]; methyl methanesulfonate [PMID 23649840]; p-chloromercuribenzoic acid [PMID 26272509]; phenylmercury acetate [PMID 26272509, 27188386]; pirinixic acid [PMID 19710929]; sunitinib [PMID 31533062]; thimerosal [PMID 27188386]; urethane [PMID 28818685]; valproic acid [PMID 23179753, 24383497, 25979313, 26272509, 27188386, 28001369 and 1 more]; vorinostat [PMID 27188386].
UBN2 is in a complex with G3BP1.